Curated chemical-gene interactions, Comparative Toxicogenomics Database
Organism: Homo sapiens

The compound results in increased expression of mRNA:
- CES1, CES2, CHST1, CASZ1, CYP1A1, CYP1A2, CYP3A4, SULT2A1 (PMID 15681896)

Compound: 4-diethoxyphosphorylmethyl-N-(4-bromo-2-cyanophenyl)benzamide (MeSH C082137)
